scopoletin biosynthesis

Organisms with evidence: Arabidopsis thaliana col, Ruta graveolens
Source: MetaCyc

Reaction steps:
1. S-adenosyl-L-methionine + (E)-caffeoyl-CoA => H+ + feruloyl-CoA + S-adenosyl-L-homocysteine (EC 2.1.1.104; CAFFEOYL-COA-O-METHYLTRANSFERASE-RXN)
   enzyme: caffeoyl-CoA O-methyltransferase [Arabidopsis thaliana], encoded by CCOAOMT1 (At4g34050), TSM1 (At1g67990)
   enzyme: caffeoyl-CoA-O-methyltransferase [Capsicum chinense], encoded by CCoAOMT (O81646)
   enzyme: caffeoyl-CoA O-methyltransferase [Arabidopsis thaliana], encoded by CCoAOMT7 (At4g26220); cofactors: Mg2+
   enzyme: caffeoyl-CoA 3-O-methyltransferase [Mesembryanthemum crystallinum], encoded by PFOMT (Q6YI95); activated by Zn2+, Ca2+, Mg2+, Co2+; inhibited by Cu2+
   enzyme: caffeoyl-CoA O-methyltransferase [Oryza sativa], encoded by ROMT-15 (Os08g0498100); cofactors: Mg2+
   enzyme: caffeoyl-CoA 3-O methyltransferase [Coffea canephora], encoded by CCoAOMT1 (A4ZKM6)
2. feruloyl-CoA + 2-oxoglutarate + oxygen => trans-6-hydroxyferuloyl-CoA + succinate + CO2 (EC 1.14.11.61; RXN-12349)
   enzyme: feruloyl-CoA 6-hydroxylase [Arabidopsis thaliana], encoded by F6'H1 (At3g13610)
   enzyme: 4-feruloyl 2-hydroxylase [Ipomoea batatas], encoded by C2'H (G9M9M4); cofactors: Fe2+
   enzyme: feruloyl-coA 6-hydroxylase [Ruta graveolens], encoded by Diox4 (W5QJZ5); cofactors: Fe2+; inhibited by psoralen (competitive)
3. trans-6-hydroxyferuloyl-CoA => scopoletin + coenzyme A (RXN-12350; spontaneous)

Genes (10): CCOAOMT1, TSM1, CCoAOMT, CCoAOMT7, PFOMT, ROMT-15, CCoAOMT1, F6'H1, C2'H, Diox4

Identifier: PWY-6792
Pathway class: Coumarins Biosynthesis
Linked pathways: (E)-caffeoyl-CoA -> phenylpropanoid biosynthesis
Expected taxonomic range: Viridiplantae
References: PMID 20563628, 19004461, 20599906, 12060240, 18547395, 21163341, 21078410, 17786283, 20886413

Summary:
Scopoletin (7-hydroxy-6-methoxy coumarin) is a hydroxycoumarin. It is found in a number of plant species including Arabidopsis, cassava, sweet potato, sunflower, cotton and tobacco [PMID 19004461, 18547395]. Scopoletin is thought to be involved in plant defense responses. In tobacco, accumulation of scopoletin was shown to strongly correlate with tobacco mosaic virus-induced localized acquired resistance [PMID 12060240]. Scopoletin was indicated to have many pharmacological effects as well, such as antidepressant [PMID 20599906], anti-arthritic [PMID 21078410], anti-gastro-esophageal inflammatory [PMID 21163341], potential in ameliorate insulin resistance [PMID 20886413], and potential in treatment of hypertriglyceridemia [PMID 17786283]. In addition, it was also shown to have antitermite activity [PMID 20563628].

The biosynthesis pathway leading to scopoletin in plants is still largely unclear. Genetic and biochemical evidence in Arabidopsis supports that, in this plant, scopoletin is derived from feruloyl-CoA, not ferulate [PMID 18547395] as previously thought. A 2-oxoglutarate-dependent dioxygenase is responsible for the ortho-hydroxylation of feruloyl-CoA, an important branch point from lignin biosynthesis. Ortho-hydroxylation of the feruloyl-CoA aromatic ring is followed by trans-cis isomerization of the side chain, and subsequent lactonization to close the ring and yield scopoletin. The mechanism of the E-Z isomerization step in the biosynthesis of coumarins varies between genera or even species, for being either light-dependent photoisomerization or light-independent enzyme catalyzed isomerization [PMID 19004461]. It is not clear what mechanism is involved in the above depicted scopoletin biosynthesis pathway in Arabidopsis.

In cassava, where scopoletin and its glycoside derivative appear to be involved in significant crop losses due to Post-harvest Physiological Deterioration (PPD), some detailed experiments performed with isotopic intermediates have shed light on the reactions comprising this biosynthetic pathway in Manihot esculenta [PMID 19004461].
